Candidate Homo sapiens genes, from OCR of the figure and alias matching: CRAT, FASN, ACLY, ELOVL6, SCD

Caption: Integrated metabolic network of glucose transport, lipid synthesis, and insulin signaling. Cellular glucose uptake, facilitated by Glucose Transporters (GLUT), fuels glycolysis to generate pyruvate and also regulates the transport of Branched-Chain Amino Acids (BCAAs), creating a fundamental link between carbohydrate and amino acid metabolism. Glucose-derived metabolites, notably acetyl-CoA, activate the Carbohydrate-Responsive Element-Binding Protein (ChREBP), which drives de novo lipogenesis by upregulating key enzymes: Acetyl-CoA Carboxylase (ACC) and Fatty Acid Synthase (FAS) for palmitic acid synthesis, and Diacylglycerol Acyltransferase (DGAT) for Triacylglycerol (TAG) assembly. Concurrently, lipid metabolism involves the release of free fatty acids via lipolysis, their cellular transport via specific transporters, and their utilization in pathways like β-oxidation or modulation of membrane fluidity. The Insulin Signaling Pathway is central to coordinating this metabolic network; insulin receptor activation promotes glucose uptake and anabolic processes, but impaired signaling disrupts critical functions including membrane fluidity, receptor efficacy, and overall metabolic homeostasis. This network features significant cross-talk, particularly where BCAA metabolism intersects with glucose flux and lipid synthesis pathways. Additionally, catecholamines (e.g., adrenaline) influence energy balance by activating β3-adrenergic receptors, which modulate lipolysis and energy expenditure, further integrating hormonal control with core metabolic processes
Paper: Gut microbiota and metabolomics in metabolic dysfunction-associated fatty liver disease: interaction, mechanism, and therapeutic value. Luyu Wang, et al. Front Cell Infect Microbiol. 2025;15(NA). PMC12325229, F3
Pathway figure: Integrated metabolic network of glucose transport, lipid synthesis, and insulin signaling
